A KEGG ortholog group

[Functional classification]
* KEGG Orthology (KO) > Brite Hierarchies > Protein families: signaling and cellular processes > Transporters
* Enzymes > 7. Translocases > 7.5  Catalysing the translocation of carbohydrates and their derivatives > 7.5.2  Linked to the hydrolysis of a nucleoside triphosphate > 7.5.2.3  ABC-type beta-glucan transporter
* Transporters > ABC transporters, eukaryotic type > ABCB (MDR/TAP) subfamily > ABCB-BAC subgroup

This ortholog is ATP-binding cassette, subfamily B, beta-glucan exporter.
KEGG ortholog K24819
Symbol: ndvA
EC: 7.5.2.3

[Cross-references]
* COG: COG1132
* TC: 3.A.1.108

[References]
* Stanfield SW et al. The ndvA gene product of Rhizobium meliloti is required for beta-(1----2)glucan production and has homology to the ATP-binding export protein HlyB. J Bacteriol 170:3523-30 (1988) PMID:3042754
